Lipoprotein biosynthesis (signal peptide cleavage) in Salmonella paratyphi A (strain AKU_12601)

Class: Protein modification

Member: Lipoprotein signal peptidase, gene lspA (SSPA0044), UniProt B5BLL1, EC 3.4.23.36
  Release of signal peptides from bacterial membrane prolipoproteins. Hydrolyzes -Xaa-Yaa-Zaa-|-(S,diacylglyceryl)Cys-, in which Xaa is hydrophobic (preferably Leu), and Yaa (Ala or Ser) and Zaa (Gly or Ala) have small, neutral side chains.
  Location: Cell inner membrane; Multi-pass membrane protein
  Function: This protein specifically catalyzes the removal of signal peptides from prolipoproteins.
  Evidence for the pathway: by sequence model
